Organism: Bacillus velezensis (strain DSM 23117 / BGSC 10A6 / LMG 26770 / FZB42) (Bacillus amyloliquefaciens subsp. plantarum)

Sub-pathway: CO(2) and NH(3) from urea (urease route)
Step 1 of 1: Urease subunit beta, gene ureB (RBAM_033820), UniProt A7Z9N5, EC 3.5.1.5
  urea + 2 H2O + H(+) = hydrogencarbonate + 2 NH4(+) [RHEA:20557]
  Location: Cytoplasm
  Evidence for the pathway: by sequence model
Step 1 of 1: Urease subunit alpha, gene ureC (RBAM_033810), UniProt A7Z9N4, EC 3.5.1.5
  urea + 2 H2O + H(+) = hydrogencarbonate + 2 NH4(+) [RHEA:20557]
  Cofactors: Ni cation
  Location: Cytoplasm
  Evidence for the pathway: by sequence model

Pathway: urea degradation (nitrogen metabolism) in Bacillus velezensis (strain DSM 23117 / BGSC 10A6 / LMG 26770 / FZB42) (Bacillus amyloliquefaciens subsp. plantarum).
